Pathway figure: P(LA-co-3HB) synthesis pathway and immunoblot analysis of the polymer synthetic enzymes and LDH
Paper: Indirect positive effects of a sigma factor RpoN deletion on the lactate-based polymer production in Escherichia coli. Ryosuke Kadoya, et al. Bioengineered. 2015 Sep-Oct;6(5):307-311. PMC4825821, F2

Caption: P(LA-co-3HB) synthesis pathway and immunoblot analysis of the polymer synthetic enzymes and LDH. Total protein was extracted from the BW25113 (parent strain) and ΔrpoN (JW3169) grown on 1.7 ml of LB media. Immnoblot analysis of the polymer biosynthesis enzymes (PCT, PhaA and PhaB) and LDH in the parent (P) and the ΔrpoN (ΔN) strain.
